Delta(14)-sterol reductase (ERG24, YNL280C, UniProt P32462); also called C-14 sterol reductase, Sterol C14-reductase

Organism: Saccharomyces cerevisiae S288C
EC: 1.3.1.70
Location: Membrane; Multi-pass membrane protein
General function: Involved in delta14-sterol reductase activity
Specific function: Reduces the C14=C15 double bond of 4,4-dimethyl- cholesta-8,14,24-trienol to produce 4,4-dimethyl-cholesta-8,24- dienol

Pathways
Cholesterol biosynthesis and metabolism CE(10:0) (PW002545); Cholesterol biosynthesis and metabolism CE(12:0) (PW002548); Cholesterol biosynthesis and metabolism CE(14:0) (PW002544); Cholesterol biosynthesis and metabolism CE(16:0) (PW002550); Cholesterol biosynthesis and metabolism CE(18:0) (PW002551); Steroid biosynthesis (ec00100)

Reactions
4,4-Dimethylcholesta-8,14,24-trienol + NADPH => 4,4-Dimethyl-5a-cholesta-8,24-dien-3-b-ol + NADP
4,4-Dimethylcholesta-8,14,24-trienol + NADPH + hydron => NADP + 4,4-Dimethyl-5a-cholesta-8,24-dien-3-b-ol

Metabolites
4,4-Dimethylcholesta-8,14,24-trienol; 4,4-Dimethyl-5a-cholesta-8,24-dien-3-b-ol; NADPH; NADP; 4,4-dimethyl-5alpha-cholesta-8,14,24-trien-3beta-ol; 14-demethyllanosterol; hydron

Gene Ontology
Component: cell part; membrane

References
PMID 1418625, PMID 8125337, PMID 9169873, PMID 14562106, PMID 16847258